# Ganglioside NeuGc-LacNAc-GM1(NeuGc)(d20:1(4E))

SwissLipids class SLM:000758511.
Synonyms: alpha-N-glycoloylneuraminosyl-(2->3)-beta-D-galactosyl-(1->4)-N-acetyl-beta-D-glucosaminyl-(1->3)-beta-D-galactosyl-(1->3)-N-acetyl-beta-D-galactosaminyl-(1->4)-[alpha-N-glycoloylneuraminosyl-(2->3)]-beta-D-galactosyl-(1->4)-beta-D-glucosyl-(1<->1')-ceramide(d20:1(4E))(2-)
Parent class: alpha-N-glycoloylneuraminosyl-(2->3)-beta-D-galactosyl-(1->4)-N-acetyl-beta-D-glucosaminyl-(1->3)-beta-D-galactosyl-(1->3)-N-acetyl-beta-D-galactosaminyl-(1->4)-[alpha-N-glycoloylneuraminosyl-(2->3)]-beta-D-galactosyl-(1->4)-beta-D-glucosyl-(11')-ceramide(2-)
Formula: C83H138N5O51R
SMILES: C([C@@H]([C@@H](/C=C/CCCCCCCCCCCCCCC)O)NC(*)=O)O[C@H]1[C@@H]([C@H]([C@@H]([C@H](O1)CO)O[C@H]2[C@@H]([C@H]([C@H]([C@H](O2)CO)O[C@H]3[C@@H]([C@H]([C@H]([C@H](O3)CO)O)O[C@H]4[C@@H]([C@H]([C@H]([C@H](O4)CO)O)O[C@H]5[C@@H]([C@H]([C@@H]([C@H](O5)CO)O[C@H]6[C@@H]([C@H]([C@H]([C@H](O6)CO)O)O[C@@]7(C[C@@H]([C@H]([C@@](O7)([C@@H]([C@@H](CO)O)O)[H])NC(CO)=O)O)C([O-])=O)O)O)NC(C)=O)O)NC(C)=O)O[C@@]8(C[C@@H]([C@H]([C@@](O8)([C@@H]([C@@H](CO)O)O)[H])NC(CO)=O)O)C([O-])=O)O)O)O
ChEBI: CHEBI:142109
Lipid structures in the class: 85